D-apionate degradation I (xylose isomerase family decarboxylase)

Organisms with evidence: Cupriavidus necator N-1, Pectobacterium atrosepticum SCRI1043, Rhizobium rhizogenes K84, Mycolicibacterium smegmatis, Brucella abortus
Source: MetaCyc
The source copy stores no step order; order and directions below are inferred from shared metabolites.

Identifier: PWY-8091
Pathway class: D-Apionate Degradation
Expected taxonomic range: Bacteria

Reactions in order:
1. D-apionate + NAD+ => 3-oxo-isoapionate + NADH + H+ (EC 1.1.1.421; RXN-20933)
   enzyme: D-apionate oxidoisomerase [Cupriavidus necator N-1], encoded by apnO (CNE_BB1p11570)
   enzyme: D-apionate oxidoisomerase [Pectobacterium atrosepticum SCRI1043], encoded by apnO (ECA0869)
   enzyme: D-apionate oxidoisomerase [Agrobacterium radiobacter], encoded by apnO (Arad_9232); cofactors: Zn2+
2. 3-oxo-isoapionate + H+ => L-erythrulose + CO2 (EC 4.1.1.120; RXN-20937)
   enzyme: 3-oxo-D-isoapionate decarboxylase [Pectobacterium atrosepticum SCRI1043], encoded by oiaC (ECA0868)
3. L-erythrulose + ATP => L-erythrulose 1-phosphate + ADP + H+ (EC 2.7.1.209; RXN-17765)
   enzyme: L-erythrulose kinase [Pectobacterium atrosepticum SCRI1043], encoded by lerK (ECA0866)
   enzyme: L-erythrulose 1-kinase [Mycobacterium smegmatis], encoded by lerK (MSMEG_6788); cofactors: Mg2+
4. L-erythrulose 1-phosphate <=> D-erythrulose 4-phosphate (EC 5.3.1.33; RXN-17772)
   enzyme: L-erythrulose 1-phosphate isomerase [Brucella abortus], encoded by eryH (BAB2_0367)
   enzyme: L-erythrulose-1-phosphate isomerase [Pectobacterium atrosepticum SCRI1043], encoded by lerI (ECA0867)
   enzyme: L-erythrulose-1-phosphate isomerase [Agrobacterium radiobacter], encoded by lerI (Arad_7454)
   enzyme: L-erythrulose 1-phosphate isomerase [Mycobacterium smegmatis], encoded by lerI (MSMEG_6785)
5. D-erythrulose 4-phosphate <=> D-erythrose 4-phosphate (EC 5.3.1.34; RXN-17762)
   enzyme: D-erythrulose-4-phosphate isomerase [Agrobacterium radiobacter], encoded by derI (Arad_7453)
   enzyme: D-erythrulose-4-phosphate isomerase 1 [Mycobacterium smegmatis], encoded by derI1 (MSMEG_3272)
   enzyme: D-erythrulose 4-phosphate isomerase [Brucella abortus], encoded by eryI (BAB2_0366)
   enzyme: D-erythrulose-4-phosphate isomerase [Pectobacterium atrosepticum SCRI1043], encoded by derI (ECA0863)

Genes (8): apnO, oiaC, lerK, eryH, lerI, derI, derI1, eryI
